(E)-3-((((6-(2-carboxyethenyl)-5-((8-(4-methoxyphenyl)octyl)oxy)-2-pyridinyl)methyl)thio)methyl)benzoic acid
Rattus norvegicus, Comparative Toxicogenomics Database, MeSH C083427

Effects on cell and tissue processes:
- (E)-3-((((6-(2-carboxyethenyl)-5-((8-(4-methoxyphenyl)octyl)oxy)-2-pyridinyl)methyl)thio)methyl)benzoic acid inhibits the reaction [Leukotriene B4 results in increased leukotriene signaling pathway], in Basophils, Cell Line, Tumor (PMID 10477044)
- (E)-3-((((6-(2-carboxyethenyl)-5-((8-(4-methoxyphenyl)octyl)oxy)-2-pyridinyl)methyl)thio)methyl)benzoic acid inhibits the reaction [Leukotriene B4 results in increased positive regulation of cytosolic calcium ion concentration], in Basophils, Cell Line, Tumor (PMID 10477044)
